(R)-pantothenate biosynthesis in Burkholderia mallei (strain NCTC 10229)

Class: Cofactor biosynthesis

Sub-pathway: (R)-pantoate from 3-methyl-2-oxobutanoate
Step 1 of 2: 3-methyl-2-oxobutanoate hydroxymethyltransferase, gene panB (BMA10229_A1095), UniProt A2S561, EC 2.1.2.11
  (6R)-5,10-methylene-5,6,7,8-tetrahydrofolate + 3-methyl-2-oxobutanoate + H2O = 2-dehydropantoate + (6S)-5,6,7,8-tetrahydrofolate [RHEA:11824]
  Cofactors: Mg(2+)
  Location: Cytoplasm
  Evidence for the pathway: by sequence model

Sub-pathway: beta-alanine from L-aspartate
Step 1 of 1: Aspartate 1-decarboxylase, gene panD (BMA10229_A2974), UniProt A2SAE9, EC 4.1.1.11
  L-aspartate + H(+) = beta-alanine + CO2 [RHEA:19497]
  Cofactors: pyruvate
  Location: Cytoplasm
  Function: Catalyzes the pyruvoyl-dependent decarboxylation of aspartate to produce beta-alanine.
  Evidence for the pathway: by sequence model

Sub-pathway: (R)-pantothenate from (R)-pantoate and beta-alanine
Step 1 of 1: Pantothenate synthetase, gene panC (BMA10229_A2975), UniProt A2SAF0, EC 6.3.2.1
  (R)-pantoate + beta-alanine + ATP = (R)-pantothenate + AMP + diphosphate + H(+) [RHEA:10912]
  Location: Cytoplasm
  Function: Catalyzes the condensation of pantoate with beta-alanine in an ATP-dependent reaction via a pantoyl-adenylate intermediate.
  Evidence for the pathway: by sequence model
